MNXR202704: reaction in the MetaNetX namespace

Reaction: (9Z)-octadecenoyl-CoA + 1-(5Z,8Z,11Z,14Z-eicosatetraenoyl)-glycerol = 1-(5Z,8Z,11Z,14Z-eicosatetraenoyl)-3-(9Z-octadecenoyl)-glycerol + CoA
Mass and charge balanced.
Compounds:
- (9Z)-octadecenoyl-CoA (MNXM1364155; chebi:57387), C39H64N7O17P3S, charge -4, SMILES CCCCCCCC/C=C\CCCCCCCC(=O)SCCNC(=O)CCNC(=O)[C@H](O)C(C)(C)COP(=O)([O-])OP(=O)([O-])OC[C@H]1O[C@@H](N2C=NC3=C2N=CN=C3N)[C@H](O)[C@@H]1OP(=O)([O-])[O-]
- 1-(5Z,8Z,11Z,14Z-eicosatetraenoyl)-glycerol (MNXM32719; chebi:75612), C23H38O4, charge 0, SMILES CCCCC/C=C\C/C=C\C/C=C\C/C=C\CCCC(=O)OCC(O)CO
- 1-(5Z,8Z,11Z,14Z-eicosatetraenoyl)-3-(9Z-octadecenoyl)-glycerol (MNXM1379884; chebi:197426), C41H70O5, charge 0, SMILES CCCCC/C=C\C/C=C\C/C=C\C/C=C\CCCC(=O)OCC(O)COC(=O)CCCCCCC/C=C\CCCCCCCC
- CoA (MNXM727276; chebi:57287), C21H32N7O16P3S, charge -4, SMILES CC(C)(COP(=O)([O-])OP(=O)([O-])OC[C@H]1O[C@@H](N2C=NC3=C2N=CN=C3N)[C@H](O)[C@@H]1OP(=O)([O-])[O-])[C@@H](O)C(=O)NCCC(=O)NCCS

The same reaction in each source database:
- Rhea 77635: 1-(5Z,8Z,11Z,14Z-eicosatetraenoyl)-glycerol + (9Z)-octadecenoyl-CoA = 1-(5Z,8Z,11Z,14Z-eicosatetraenoyl)-3-(9Z-octadecenoyl)-glycerol + CoA
